Pathway figure: Metabolic profiling of presymptomatic Huntington’s disease sheep reveals novel biomarkers
Paper: Metabolic profiling of presymptomatic Huntington’s disease sheep reveals novel biomarkers. Debra J. Skene, et al. Sci Rep. 2017;7:43030. PMC5320451, F3

Caption: (a) The major constituent parts of the metabolic pathway that comprises the urea cycle and NO pathway. (b) Changes in metabolites of the urea cycle and NO pathway in HD sheep. Significant increases are shown in red font. Abbeviations: NO = nitric oxide, ADMA = asymmetric dimethylarginine
